Causal activity model. Organism: Danio rerio.

1. activity of traf4a [PMID 29961393]
   is causally upstream of or within step 2 (establishment of epithelial cell apical/basal polarity) [PMID 29961393]

2. establishment of epithelial cell apical/basal polarity
   occurs in: optic vesicle [PMID 29961393]

3. activity of traf4a [PMID 29961393]
   is causally upstream of or within optic cup morphogenesis involved in camera-type eye development [PMID 29961393]

4. activity of traf4a [PMID 29961393]
   is causally upstream of or within optic vesicle elongation [PMID 29961393]

Gene products: traf4a

Model: enabled by traf4a in eye ZDB-PUB-180703-2